oleandomycin activation/inactivation

Organisms with evidence: Streptomyces antibioticus
Source: MetaCyc

Reaction steps:
1. UDP-α-D-glucose + oleandomycin => glucosyl-oleandomycin + UDP + H+ (EC 2.4.1.-; RXN-12919)
   enzyme: oleandomycin glycosyltransferase [Streptomyces antibioticus], encoded by oleD (Q53685)
   enzyme: oleandomycin glycosyltransferase, gene not recorded
   enzyme: oleandomycin glucosyltranferase [Streptomyces antibioticus], encoded by oleI (O68841)
2. ATP + glucosyl-oleandomycin + H2O => ADP + glucosyl-oleandomycin [out] + phosphate + H+ (EC 7.6.2.2; TRANS-RXN-220)
   enzyme: glucosyl-oleandomycin-exporting ATPase, gene not recorded
3. glucosyl-oleandomycin + H2O => oleandomycin + D-glucopyranose (EC 3.2.1.-; RXN-12920)
   enzyme: glucosyl-oleandomycin glucohydrolase [Streptomyces antibioticus], encoded by oleR (O68843); located in extracellular space

Genes (3): oleD, oleI, oleR

Identifier: PWY-6972
Pathway class: Metabolite Interconversion
Expected taxonomic range: Bacteria
